Pathway figure: Evolution of the Tetrapyrrole Biosynthetic Pathway in Secondary Algae: Conservation, Redundancy and Replacement
Paper: Evolution of the Tetrapyrrole Biosynthetic Pathway in Secondary Algae: Conservation, Redundancy and Replacement. Jaromír Cihlář, et al. PLoS One. 2016;11(11):e0166338. PMC5115734, Fig 1
Possible Homo sapiens genes, matched automatically to the figure's text: ALAD, UROS, UROD, CPOX, PPOX, FECH

Caption: Inferred origins of enzymes are represented by colored boxes with flags where applicable. Localizations of B. natans and G. theta enzymes were predicted by SignalP and TargetP (see ). Dashed arrows indicate a possible dual localization of UROS in both the cytosol and the plastid of B. natans. Only key metabolites are shown for clarity, for example the starting substrates for mitochondrial-cytosolic C4 (succinyl-CoA and glycine) and plastid C5 pathways (glutamyl-tRNAGlu). Parts of the pathway identical to K. foliaceum are not depicted in the D. baltica and G. foliaceum scheme. Schematic representation of organelles: N, N1 –nucleus of the host; N2 –nucleus of the endosymbiont diatom; n—nucleomorph of the endosymbiont; mt—mitochondrion. Enzymes: ALAS—delta-aminolevulinic acid synthase; GTR—glutamate-tRNA reductase; GSA—glutamate-1-semialdehyde 2,1-aminotransferase; ALAD—aminolevulinic acid dehydratase; PBGD—porphobilinogen deaminase; UROS—uroporphyrinogen-III synthase; UROD—uroporphyrinogen decarboxylase; CPOX—coproporphyrinogen oxidase; PPOX—protoporphyrinogen oxidase; FeCH—ferrochelatase. A typical pathway in a primary heterotroph and a primary autotroph are shown for comparison (Kořený and Oborník 2011).
